Reaction: acetyl-CoA (MNXM1104266) + (2E)-butenoyl-CoA (MNXM1363936) = trans-3-oxohex-4-enoyl-coa (MNXM13094) + CoA (MNXM727276)
Not balanced or not checked.
Compounds:
- acetyl-CoA (MNXM1104266; chebi:57288), C23H34N7O17P3S, charge -4, SMILES CC(=O)SCCNC(=O)CCNC(=O)[C@H](O)C(C)(C)COP(=O)([O-])OP(=O)([O-])OC[C@H]1O[C@@H](N2C=NC3=C2N=CN=C3N)[C@H](O)[C@@H]1OP(=O)([O-])[O-]
- (2E)-butenoyl-CoA (MNXM1363936; chebi:57332), C25H36N7O17P3S, charge -4, SMILES C/C=C/C(=O)SCCNC(=O)CCNC(=O)[C@H](O)C(C)(C)COP(=O)([O-])OP(=O)([O-])OC[C@H]1O[C@@H](N2C=NC3=C2N=CN=C3N)[C@H](O)[C@@H]1OP(=O)([O-])[O-]
- trans-3-oxohex-4-enoyl-coa (MNXM13094; seedM:cpd16647)
- CoA (MNXM727276; chebi:57287), C21H32N7O16P3S, charge -4, SMILES CC(C)(COP(=O)([O-])OP(=O)([O-])OC[C@H]1O[C@@H](N2C=NC3=C2N=CN=C3N)[C@H](O)[C@@H]1OP(=O)([O-])[O-])[C@@H](O)C(=O)NCCC(=O)NCCS

The same reaction in each source database:
- ModelSEED: CoA + trans-3-oxohex-4-enoyl-coa = Acetyl-CoA + Crotonyl-CoA

Names: 3oxoacyl-coa thiolase (c6:1(c4)); C6:1(C4)-3OXOCOA-THIOLASE-RXN

Source identifiers: ModelSEED rxn12291
MetaNetX MNXR136872
